Lipid metabolism
Organism: Homo sapiens
Source: UniProt keyword, keyword

Members (744):
- A3GALT2, A4GALT, AACS, AADAC, AASDH, ABCA1, ABHD12, ABHD16A, ABHD16B, ABHD2, ABHD3, ABHD4, ABHD5, ABHD6, ACAA1, ACAA2, ACACA, ACACB, ACAD11, ACADL, ACADM, ACADS, ACADSB, ACADVL, ACAT1, ACBD3, ACER1, ACER2, ACER3, ACLY, ACOT1, ACOT11, ACOT12, ACOT13, ACOT2, ACOT4, ACOT7, ACOT7L, ACOT8, ACOT9, ACOX1, ACOX2, ACOX3, ACP3, ACP6, ACSBG1, ACSBG2, ACSF2, ACSF3, ACSL1
- ACSL3, ACSL4, ACSL5, ACSL6, ACSM1, ACSM2A, ACSM2B, ACSM3, ACSM4, ACSM5, ACSM6, ACSS1, ACSS2, ACSS3, ADH1B, ADH4, ADH5, ADH7, ADHFE1, ADIPOR1, ADIPOR2, ADTRP, AGK, AGMO, AGPAT1, AGPAT2, AGPAT3, AGPAT4, AGPAT5, AGPS, AIG1, AKR1A1, AKR1B1, AKR1B10, AKR1B15, AKR1C1, AKR1C2, AKR1C3, AKR1C4, AKR1D1, AKR7A2, ALDH1A1, ALDH1A2, ALDH1A3, ALDH3A1, ALDH3A2, ALDH3B1, ALDH3B2, ALOX12, ALOX12B
- ALOX15, ALOX15B, ALOX5, ALOXE3, ANGPTL3, ANGPTL4, ANGPTL8, ANO9, AOAH, AOX1, APOA1, APOB, APOBR, APOC2, APOC3, APOE, APOF, APOL1, ARSA, ARV1, ASAH1, ASAH2, ASMT, ASPG, ATG4A, AWAT1, AWAT2, B3GALNT1, B3GALT1, B3GALT2, B3GALT4, B3GALT5, B3GNT5, B4GALNT1, B4GALT1, B4GALT3, B4GALT4, B4GALT5, B4GALT6, BAAT, BCAT1, BCAT2, BCKDHB, BCO1, BCO2, BDH1, BDH2, BRCA1, BSCL2, C3
- CBR1, CBR4, CDIPT, CDS1, CDS2, CEL, CEPT1, CERK, CERS1, CERS2, CERS3, CERS4, CERS5, CERS6, CES1, CES2, CETP, CH25H, CHKA, CHKB, CHPT1, CHST10, CLPS, CNEP1R1, COMT, COX10, CPT1A, CPT1B, CPT1C, CPT2, CRAT, CRLS1, CROT, CTH, CUBN, CYB5R1, CYB5R2, CYB5R3, CYP11A1, CYP11B1, CYP11B2, CYP17A1, CYP19A1, CYP1A1, CYP1A2, CYP1B1, CYP21A2, CYP24A1, CYP26A1, CYP26B1
- CYP26C1, CYP27A1, CYP27B1, CYP27C1, CYP2A6, CYP2B6, CYP2C18, CYP2C19, CYP2C8, CYP2C9, CYP2D6, CYP2E1, CYP2J2, CYP2R1, CYP2S1, CYP2U1, CYP2W1, CYP39A1, CYP3A4, CYP3A5, CYP3A7, CYP46A1, CYP4A11, CYP4A22, CYP4F11, CYP4F12, CYP4F2, CYP4F22, CYP4F3, CYP4F8, CYP4V2, CYP4X1, CYP4Z1, CYP51A1, CYP7A1, CYP7B1, CYP8B1, DAGLA, DAGLB, DDHD1, DDHD2, DECR1, DECR2, DEGS1, DEGS2, DGAT1, DGAT2, DGAT2L6, DGKA, DGKB
- DGKD, DGKE, DGKG, DGKH, DGKI, DGKK, DGKQ, DGKZ, DHCR24, DHCR7, DHDDS, DHRS11, DHRS3, DHRS9, DISP3, DOLK, DPEP1, DPEP2, EBP, ECH1, ECHDC2, ECHDC3, ECHS1, ECI1, EHHADH, ELOVL1, ELOVL2, ELOVL3, ELOVL4, ELOVL5, ELOVL6, ELOVL7, ENPP2, ENPP6, ENPP7, EPHX1, EPHX2, EPHX3, ERG28, ERLIN1, ERLIN2, ETNK1, ETNK2, FA2H, FAAH, FAAH2, FADS1, FADS2, FADS2B, FADS3
- FADS6, FAH, FAR1, FAR2, FASN, FDFT1, FDPS, FDX1, FDXR, FITM1, FITM2, FMO5, FNTB, FUCA1, FUT1, FUT2, FUT3, FUT5, FUT6, FUT9, GAL3ST1, GALC, GBA1, GBA2, GBA3, GDE1, GDPD1, GDPD3, GDPD5, GGPS1, GGT1, GLA, GLYATL2, GLYATL3, GM2A, GPAM, GPAT2, GPAT3, GPAT4, GPLD1, GPR31, GPX1, GPX4, GSTA1, GSTA3, GSTM1, GSTM2, GSTM4, GSTP1, HACD1
- HACD2, HACD3, HACD4, HACL1, HADH, HADHA, HADHB, HAO2, HDLBP, HEXA, HEXB, HINT2, HMGCL, HMGCLL1, HMGCR, HMGCS1, HMGCS2, HPGD, HPGDS, HSD11B1, HSD11B2, HSD17B1, HSD17B10, HSD17B11, HSD17B12, HSD17B13, HSD17B14, HSD17B2, HSD17B3, HSD17B4, HSD17B6, HSD17B7, HSD17B8, HSD3B1, HSD3B2, HSD3B7, HTD2, IAH1, IDI1, IDI2, ILVBL, INPP4A, INPP4B, INPP5B, INPP5D, INPP5E, INPP5K, INPPL1, INSIG1, INSIG2
- IP6K2, IPMK, ISYNA1, IVD, JAZF1, KDSR, LACTB, LBR, LCAT, LCLAT1, LDAH, LDLR, LDLRAP1, LIMA1, LIPA, LIPC, LIPE, LIPF, LIPG, LIPH, LIPI, LIPJ, LIPK, LIPM, LIPN, LPCAT1, LPCAT2, LPCAT3, LPCAT4, LPGAT1, LPIN1, LPIN2, LPIN3, LPL, LRAT, LSS, LTA4H, LTC4S, LYPLA1, LYPLA2, MBLAC2, MBOAT1, MBOAT2, MBOAT7, MBTPS1, MBTPS2, MCAT, MECR, MGLL, MGST2
- MGST3, MID1IP1, MLYCD, MOGAT1, MOGAT2, MOGAT3, MORC2, MSMO1, MTM1, MTMR1, MTMR2, MTMR3, MTMR6, MTMR7, MTMR8, MVD, MVK, NAAA, NAGA, NAPEPLD, NCEH1, NDUFAB1, NEU1, NEU2, NEU3, NEU4, NFE2L1, NPC1, NPC1L1, NPC2, NSDHL, NUS1, OCRL, OLAH, OSBPL10, OXCT1, OXSM, PAFAH1B1, PAFAH1B2, PAFAH1B3, PAFAH2, PAM, PC, PCCA, PCSK9, PCYT1A, PCYT1B, PCYT2, PDSS1, PDSS2
- PECR, PEDS1, PEMT, PGAP6, PGS1, PI4K2A, PI4K2B, PI4KA, PI4KB, PIGA, PIGL, PIK3C2A, PIK3C2B, PIK3C2G, PIK3C3, PIK3CA, PIK3CB, PIK3CD, PIK3CG, PIKFYVE, PIP4K2A, PIP4K2B, PIP4K2C, PIP4P1, PIP4P2, PIP5K1A, PIP5K1B, PIP5K1C, PIP5KL1, PISD, PLA1A, PLA2G10, PLA2G12A, PLA2G15, PLA2G1B, PLA2G2A, PLA2G2D, PLA2G2E, PLA2G2F, PLA2G3, PLA2G4A, PLA2G4B, PLA2G4C, PLA2G4D, PLA2G4E, PLA2G4F, PLA2G5, PLA2G6, PLA2G7, PLAAT1
- PLAAT2, PLAAT3, PLAAT4, PLAAT5, PLB1, PLBD1, PLBD2, PLCB1, PLCB2, PLCB3, PLCB4, PLCD1, PLCD3, PLCD4, PLCE1, PLCG1, PLCG2, PLCH1, PLCH2, PLCXD2, PLCXD3, PLCZ1, PLD1, PLD2, PLD3, PLD4, PLD6, PLIN1, PLPP1, PLPP2, PLPP3, PLPP4, PLPP5, PLPP6, PM20D1, PMVK, PNLIP, PNLIPRP2, PNLIPRP3, PNPLA1, PNPLA2, PNPLA3, PNPLA4, PNPLA5, PNPLA6, PNPLA7, PNPLA8, PRDX6, PRKAA1, PRKAA2
- PRKAB1, PRKAB2, PRKAG1, PRKAG2, PRKAG3, PRXL2B, PSAP, PSAPL1, PTDSS1, PTDSS2, PTEN, PTGDS, PTGES, PTGES2, PTGES3, PTGIS, PTGR1, PTGR2, PTGR3, PTGS1, PTGS2, PTPMT1, PTPN22, PTPRN2, PTPRQ, RAB7A, RDH10, RDH11, RDH12, RDH13, RDH14, RDH16, RDH5, RDH8, RETSAT, RIDA, RNF213, RPE65, RUBCNL, SACM1L, SAMD8, SC5D, SCAP, SCD, SCD5, SCP2, SDS, SDSL, SELENOI, SERAC1
- SERINC1, SERINC4, SERINC5, SGMS1, SGMS2, SGPL1, SGPP1, SGPP2, SLC16A11, SLC22A24, SLC27A1, SLC27A2, SLC27A3, SLC27A4, SLC27A5, SLC27A6, SMPD1, SMPD2, SMPD3, SMPD4, SMPDL3B, SOAT1, SOAT2, SPART, SPHK1, SPHK2, SPTLC1, SPTLC2, SPTLC3, SPTSSA, SPTSSB, SQLE, SRD5A1, SRD5A2, SRD5A3, SREBF1, SREBF2, ST3GAL1, ST3GAL2, ST3GAL4, ST3GAL5, ST6GALNAC3, ST6GALNAC4, ST6GALNAC5, ST6GALNAC6, ST8SIA1, ST8SIA5, ST8SIA6, STS, SULT1A1
- SULT1A2, SULT1A3, SULT1A4, SULT1C3, SULT1E1, SULT2A1, SULT2B1, SULT4A1, SYNJ1, SYNJ2, TAFAZZIN, TAMM41, TBXAS1, TECR, THEM4, THEM5, THRSP, TLCD3B, TM6SF2, TM7SF2, TMEM68, TMEM86A, TMEM86B, TPTE2, TTC39B, UGCG, UGT1A1, UGT1A10, UGT1A3, UGT1A4, UGT1A7, UGT1A8, UGT1A9, UGT2A1, UGT2A2, UGT2B15, UGT2B17, UGT2B4, UGT2B7, UGT8, VLDLR, VSIG2, XBP1, ZFP69